Β-catenin (TNFR – TNFA receptor)
TNF-α mediates choroidal neovascularization by upregulating VEGF expression in RPE through ROS-dependent β-catenin activation. Haibo Wang, et al. Mol Vis. 2016;22:116-128. PMC4736754, F7

Diagram illustrating the hypothetical signaling pathway and interactions in inflammation, oxidative stress, and angiogenesis-regulated VEGF expression and CNV formation via activation of β-catenin (TNFR – TNFα receptor). Refer to the text for details.

Candidate Homo sapiens genes, from OCR of the figure and alias matching: VEGFD, NOX1, NCF2, TNF, TNFRSF1A, PGF, NCF4, DUOX2, NOX4, VEGFA, DUOX1, CTNNB1, CYBA, NOX3, NOX5, RAC1, VEGFC, CYBB, VEGFB, NCF1
